Type: synthetic organic

Targets:
- OX1 receptor [HCRTR1] (agonist; pEC50 5.3-6.7; human; PMID 26267383, 30194937)
- OX2 receptor [HCRTR2] (agonist, selective; pEC50 5.2-7.8; human; PMID 26267383, 30194937, 28507129)

Ligand: Nag 26